Candidate Homo sapiens genes, from OCR of the figure and alias matching: VSTM2L, JAK2, STAT3, TRIM11, IGFBP3, BAX, CNTF

Caption: Signaling pathways: HN exerts its function through both extracellular receptors and intracellular binding partners. The proposed extracellular receptors are trimeric receptor complex including CNTF, WSX1, and GP130 and downstream JAK2–STAT-3 signaling pathway, and FPRL-1/2 G-protein-coupled receptors. HN directly binds to Aβ 17–28 and prevents the interaction of Aβ42 with receptors. HN also binds to its intracellular partners including IGFBP-3, Bax, tBid, MPP8, TRIM11, and actinin-4. VSTM2L is an extracellular antagonist of HN.
Paper: Humanin and Age-Related Diseases: A New Link?. Zhenwei Gong, et al. Front Endocrinol (Lausanne). 2014;5:210. PMC4255622, Figure 1
Pathway figure: Signaling pathways: HN exerts its function through both extracellular receptors and intracellular binding partners
